Map1b (MGI:MGI:1306778)
GO-CAM causal activity model. Organism: Mus musculus.

Annotated activities:
- Map1b has cytoskeletal regulatory protein binding [PMID 11581286]
- Map1b acts causally upstream of or within establishment of monopolar cell polarity (occurs in CNS neuron (sensu Vertebrata); occurs in hippocampus) [PMID 11029282]
- Map1b acts causally upstream of or within axonogenesis (occurs in hippocampus; occurs in CNS neuron (sensu Vertebrata)) [PMID 11891784]
- Map1b acts causally upstream of or within microtubule-based process [PMID 11581286]
- Map1b acts causally upstream of or within dendrite development [PMID 11581286]
- Map1b acts causally upstream of or within microtubule bundle formation [PMID 11581286]
- Map1b acts causally upstream of or within negative regulation of intracellular transport [PMID 16536727]
- Map1b acts causally upstream of or within mitochondrion transport along microtubule (occurs in hippocampus; occurs in CNS neuron (sensu Vertebrata)) [PMID 16536727]
- Map1b acts causally upstream of or within axon extension (occurs in hippocampus; occurs in CNS neuron (sensu Vertebrata)) [PMID 16536727]
- Map1b has protein binding; input Pes1 [PMID 17308336]
- Map1b has protein binding; input Tulp1; occurs in retina [PMID 24664738]
Other statements:
- Map1b (located in cytosol (part of early embryonic cell (metazoa))) [PMID 16885219]
- Map1b (located in cytosol (part of fibroblast)) [PMID 16885219]
- Map1b (located in photoreceptor outer segment (part of retina)) [PMID 24664738]
- Map1b (located in postsynaptic density) [PMID 17114649]
- Map1b (part of microtubule associated complex) [PMID 11581286]